Possible Homo sapiens genes, matched automatically to the figure's text: PTS, ETFB, ETFA, TH

Caption: Scheme of basic metabolic pathways and energy conservation in C. ljungdahlii when growing heterotrophically on sugars (hexoses or pentoses) or autotrophically on gases (CO or CO2 + H2). Glycolysis and pentose phosphate pathway for heterotrophic growth are underlaid in gray as well as the Wood–Ljungdahl pathway for autotrophic growth. The white boxes represent substrates and the dark gray boxes with white letters represent products. Single reactions do not represent stoichiometric fermentation balances. Ack, acetate kinase; ACS, acetyl-CoA synthase; AdhE, butyraldehyde/butanol dehydrogenase E; AOR, aldehyde oxidoreductase; Co-FeS-P, corrinoid iron-sulfur protein; Etf, electron-transferring flavoprotein; Fd, ferredoxin; GAP, glyceraldehyde-3-phosphate; PFOR, pyruvate:ferredoxin-oxidoreductase; Pta, phosphotransacetylase; PTS, PEP-dependent phosphotransferase system; THF, tetrahydrofolate.
Paper: Clostridium ljungdahlii represents a microbial production platform based on syngas. Michael Köpke, et al. Proc Natl Acad Sci U S A. 2010 Jul 20;107(29):13087-13092. PMC2919952, F1
Pathway figure: Scheme of basic metabolic pathways and energy conservation in C
